Organism: Burkholderia pseudomallei (strain K96243)

Sub-pathway: (S)-ureidoglycolate from allantoate (aminidohydrolase route)
Step 1 of 1: Probable allantoicase 1, gene alc1 (BPSL2116), UniProt Q63T53, EC 3.5.3.4
  allantoate + H2O = (S)-ureidoglycolate + urea [RHEA:11016]
  Evidence for the pathway: by sequence model
Step 1 of 1: Probable allantoicase 2, gene alc2 (BPSL2945), UniProt Q63QS9, EC 3.5.3.4
  allantoate + H2O = (S)-ureidoglycolate + urea [RHEA:11016]
  Evidence for the pathway: by sequence model

Pathway: (S)-allantoin degradation (nitrogen metabolism) in Burkholderia pseudomallei (strain K96243).
